Pathway figure: SPEED2 application We manually selected pathway-specific perturbation experiments and estimated their pathway-relevance
Paper: SPEED2: inferring upstream pathway activity from differential gene expression. Mattias Rydenfelt, et al. Nucleic Acids Res. 2020 Jul 2;48(W1):W307-W312. PMC7319438, F1
Text mining of the figure suggests these Homo sapiens genes: PHLDA2, HBEGF, IER2, MCL1, EGR3

Caption: Overview of SPEED2 application We manually selected pathway-specific perturbation experiments and estimated their pathway-relevance. For each experiment z-scores are mapped on a scale between –1 and 1 (Zrank) and significance was asserted per gene and pathway by testing the Zranks against a uniform null model (p) and corrected for multiple testing (q). These pathway-specific significance measures (along with their regulation direction) are now used to evaluate a user-provided gene list for two aspects: (i) testing for pathway enrichment by deviation from the uniform mean (Bates test) or uniform variance (χ2 var test) on P-rank ordered continuous pathway signatures and (ii) filtering the list of genes for pathway-representatives ranked by q-value (see main text). The first result gives indications of upstream signalling that might have caused the gene expression change and the second result provides candidate genes to e.g. carry out follow up investigations. We illustrate these SPEED2 outputs on a well defined MAPK target list from Uhlitz et al. ().
